Organism: Arabidopsis thaliana
Source: AraCyc 15.0

Reactions in order:
1. a 1,2-diacyl-sn-glycerol 3-diphosphate + H2O => a 1,2-diacyl-sn-glycerol 3-phosphate + phosphate + H+ (EC 3.1.3.81)
   enzyme: diacylglycerol pyrophosphate phosphatase, encoded by AT2G01180.3; evidence: computational
   enzyme: diacylglycerol diphosphate phosphatase, encoded by LPP1 (AT2G01180.1); evidence: experimental, PMID 11278556
   enzyme: diacylglycerol diphosphate phosphatase, encoded by LPP3 (AT3G02600.1), AT1G15080.1, LPP4 (AT3G18220.1); evidence: computational
   enzyme: diacylglycerol diphosphate phosphatase, encoded by LPP2 (AT1G15080); evidence: experimental, PMID 15960620, 11278556
   follows step 5
2. a 1-phosphatidyl-1D-myo-inositol 4,5-bisphosphate + H2O => a 1,2-diacyl-sn-glycerol + D-myo-inositol (1,4,5)-trisphosphate + H+ (EC 3.1.4.11)
   enzyme: phosphoinositide phospholipase C, encoded by AT3G55940.1, AT2G40116.1, AT5G58690.1, AT4G34920.1, AT5G58700.1, AT4G34930.1, AT4G38530.1, AT4G38690.1, AT3G47220.1, AT1G13680.1; evidence: computational
   enzyme: phosphatidylinositol 4,5-bisphosphate lipase C, gene not recorded; activated by Ca2+, Mg2+; inhibited by Mn2+; Km a 1-phosphatidyl-1D-myo-inositol 4,5-bisphosphate 200 µM; evidence: experimental, PMID 1310875
   enzyme: phosphatidylinositol 4,5-bisphosphate lipase C, encoded by AT3G47290.2; evidence: computational
   enzyme: phospholipase C, encoded by AtPLC2 + AtPLC2 (AT3G08510.1); located in membrane; evidence: experimental, PMID 11377433. Note: The enzyme activity of AtPLC2 requires micromolar Ca2+. Its maximum hydrolytical activity was reached with 1 micromolar Ca2+.
   enzyme: phospholipase C, encoded by AtPLC1 + AtPLC1 (AT5G58670.1); evidence: experimental, PMID 7732004. Note: AtPLC1 hydrolyzes PIP2 in a Ca2+ dependent manner. The optimum Ca2+ concentration is 1 micromolar. AtPLC1 also hydrolyzes PI (phosphotidylinositol) but at a lower activity compared to PIP2. Its catalytic activity with PI requires higher concentration of Ca2+.
3. ATP + a 1,2-diacyl-sn-glycerol => H+ + a 1,2-diacyl-sn-glycerol 3-phosphate + ADP (EC 2.7.1.107)
   enzyme: diacylglycerol kinase, encoded by AT5G07920.1, AT4G28130.1, AT1G20990.1, AT2G18730.1, AT2G37820.1, AT2G46090.1, AT2G20900.1, AT5G57690.1, AT3G25850.1; evidence: computational
   enzyme: diacylglycerol kinase, gene not recorded; activated by deoxycholate, Triton X-100, a phosphatidylinositol, an L-1-phosphatidyl-sn-glycerol, a cardiolipin; Km ATP 102 µM; evidence: experimental, PMID 16668739
   enzyme: diacylglycerol kinase, encoded by AT4G30340.1; activated by Li+, sodium chloride, Triton X-100; Km ATP 740 µM; evidence: computational, experimental, PMID 16081412
   enzyme: diacylglycerol kinase, encoded by AT5G63770.1; Km ATP 1200 µM; evidence: computational, experimental, PMID 16081412
4. a phosphatidylcholine + H2O => a 1,2-diacyl-sn-glycerol 3-phosphate + choline + H+ (EC 3.1.4.4)
   enzyme: phospholipase D, encoded by PLD beta (AT2G42010.1); activated by a 1-phosphatidyl-1D-myo-inositol 4,5-bisphosphate, Ca2+, an L-1-phosphatidylethanolamine; inhibited by a neomycin; evidence: experimental, PMID 11891260. Note: The optimum pH for PLD beta activity is 7.0. PLD beta also hydrolyzes phosphatidylethanoamine, phosphatidylglycerol, phosphatidylserine, and N-acylphosphatidylethanoamine. PLD beta activity requires the binding of PIP2 and phosphatidylethanoamine, and requires micromolar Ca2+.
   enzyme: phospholipase D, encoded by PLD delta (AT4G35790.1); activated by a 1-phosphatidyl-1D-myo-inositol 4,5-bisphosphate, Ca2+, oleate; located in membrane; evidence: experimental, PMID 11706190. Note: The optimum pH is 6.0 -7.0. The optimum Ca2+ concentration is 100 micromolar. The optimum oleate concentration is 0.5 mM. PIP2 (phosphatidylinositol 4,5-bisphosphate) stimulates PLDδ at 30 micromolar.
   enzyme: phosphatidylcholine cholineesterase, encoded by AT3G16785.4, AT2G42010.2; evidence: computational
   enzyme: phospholipase D, encoded by PLD alpha (AT3G15730.1); located in membrane; evidence: experimental, PMID 10198096, 11891260. Note: The optimum Ca2+ concentration for PLDα is 20-100 mM. The optimum pH is 5.5 -6.5. PLDα also hydrolyzes phosphotidylethanoamine (PE) and phosphotidylglycerol (PG). But its highest activity is on the substrate phosphotidylcholine (PC).
   enzyme: phospholipase D, encoded by AT3G05630.1, AT5G25370.1, AT4G00240.1, AT4G11830.2, AT1G52570.1, AT4G11840.1; evidence: computational
   enzyme: phospholipase D, encoded by PLD zeta (AT3G16785.1); activated by a 1-phosphatidyl-1D-myo-inositol 4,5-bisphosphate; evidence: experimental, PMID 11891260. Note: The optimum pH is 7.0. Among phospholipids, PLDζ only hydrolyzes phosphatidylcholine.
   enzyme: phospholipase D, encoded by PLD epsilon (AT1G55180.1); located in plasma membrane (sensu Viridiplantae); evidence: computational, experimental, PMID 19143999. Note: Similar to PLD alpha, PLD epsilon was active under a reaction condition with 50 mM Ca2+. At micromolar concentrations of Ca2+, PLD epsilon required oleic acid for activity. The highest activity of PLD epsilon was towards phosphatidylcholine, followed by phosphatidylethanolamine, and phosphatidylglycerol. The activity with phosphatidylserine was low.
   enzyme: phospholipase D, encoded by PLD gamma (AT4G11850.1); activated by a 1-phosphatidyl-1D-myo-inositol 4,5-bisphosphate, Ca2+, an L-1-phosphatidylethanolamine; inhibited by a neomycin; evidence: experimental, PMID 11891260. Note: The optimum pH for PLD gamma enzyme activity is 6.5 -7.5. The optimum Ca2+ concentration is 50 -100 micromolar. Like PLD beta, PLD gamma requires the binding of PIP2 (phosphatidylinositol 4,5-bisphosphate) and phosphatidylethanoamine for activity. Besides phosphatidylcholine, PLD gamma also hydrolyzes phosphatidylethanoamine, phosphatidylglycerol, phosphatidylserine, N-acylphosphatidylethanoamine.
5. a 1,2-diacyl-sn-glycerol 3-phosphate + ATP <=> a 1,2-diacyl-sn-glycerol 3-diphosphate + ADP (EC 2.7.4)
   enzyme: phosphatidate kinase, gene not recorded; activated by Mg2+; inhibited by deoxycholate; Km ATP 12 µM; evidence: experimental, PMID 12232252. Note: The reaction catalyzed by the PA kinase from Catharanthus roseus was reversible [PMID 12232252].
   follows step 1, 3

Genes (40): PAP1, LPP3, LPP2, LPP4, AT3G55940, AT2G40116, PLC5, AT4G34920, PLC4, PLC8, AT4G34930, PLC1, AT4G38690, PLC9, AT1G13680, PLC2, AtPLC1, DGK1, DGK6, AT1G20990, DGK3, AT2G37820, LCBK2, DGK5, DGK4, DGK7, AT3G25850, DGK2, PLDBETA1, PLDDELTA, PLDP1, PLDALPHA1, PLDP2, PLDEPSILON, PLDALPHA3, PLDGAMMA1, PLDBETA2, PLDGAMMA2, PLDALPHA2, PLDGAMMA3

This is the pathway phosphatidate metabolism, as a signaling molecule

Identifier: PWY-7039
Synonyms: PA metabolism
Pathway class: Phospholipid Biosynthesis
Evidence: experimental
References: PMID 12231900

Summary:
1,2-Diacyl-sn-glycerol-3-phosphate, often referred to as phosphatidate (PA), is a class of compounds consisting of a glycerol backbone, a (usually) saturated fatty acid bonded to carbon 1, a (usually) unsaturated fatty acid bonded to carbon 2, and a phosphate group esterified to carbon 3.

PA is an intermediate in structural lipid biosynthesis (see superpathway of phospholipid biosynthesis II (plants) and diacylglycerol and triacylglycerol biosynthesis), and an important second messenger. In plants, PA is rapidly and transiently generated in response to a number of biotic (pathogens) and abiotic (such as cold and salt stress) stimulates (reviewed in [PMID 16023886]). Using a so-called differential labeling method, it was shown that there are two pathways, the phospholipase C and diacylglycerol kinase pathway (PLC pathway), and the phospholipase D pathway (PLD pathway), that generate PA as a signaling molecule in response to environmental signals (reviewed in [PMID 19394438]). In the PLC pathway, phosphatidylinositol-4,5-bisphosphate, derived from phosphatidylinositol, is converted to diacylglycerol which is rapidly phosphorylated to PA. In the PLD pathway, PA is directly formed from structural lipid phosphatidylcholine. The two pathways are differentially activated in response to different stimulates [PMID 16023886]. Once formed, PA can be further converted to diacylglycerol pyrophosphate (DGPP) by PA kinase (reviewed in [PMID 16469533]). This is a possible mechanism in PA attenuation. Interestingly, mammals do not seem to have PA kinase activity.
